Relations of Homo sapiens NUMB in Comparative Toxicogenomics Database, through Pathway Commons
Pathway Commons computed the links between genes from records about chemicals. Many just mean that two genes share a chemical or a treatment in the cited papers.

NUMB has its state changed by AQP7 [PMID 11972053, 32406909]; AQP9 [PMID 11972053, 19341753, 32406909]; AS3MT [PMID 28537708, 32406909]; CTSL [PMID 23968587, 32406909]; GSTO1 [PMID 16930657, 32406909]; PNP [PMID 12928150, 19248796, 32406909]; SLCO1B1 [PMID 16479312, 32406909].
NUMB is affected by (-)-demecolcine [PMID 23649840]; (-)-epigallocatechin 3-gallate [PMID 22079256]; 17beta-estradiol [PMID 22217510]; 2-methylcholine [PMID 21179406]; 4,4'-sulfonyldiphenol [PMID 31601247]; Arsenic Trioxide [PMID 19128835]; Bisphenol B [PMID 34186270]; FR900359 [PMID 37730182]; Vincristine [PMID 23649840]; acrolein [PMID 32699268, 32845096]; all-trans-retinoic acid [PMID 23284745]; alpha-pinene [PMID 32699268]; arsenite(3-) [PMID 32406909]; benzo[a]pyrene [PMID 20064835, 22228805]; bisphenol A [PMID 26063408, 34947998, 36232920]; bortezomib [PMID 20977926]; caffeine [PMID 35688186]; cisplatin [PMID 19561079]; coumarin [PMID 35688186]; disodium selenite [PMID 18175754]; doxorubicin [PMID 29803840]; formaldehyde [PMID 20655997]; hydralazine [PMID 17183730]; hydrogen peroxide [PMID 25005833]; ivermectin [PMID 32959892].
NUMB is affected by menadione [PMID 25005833]; nickel atom [PMID 25583101]; norethisterone acetate [PMID 22217510]; ozone [PMID 32699268, 32845096]; potassium chromate [PMID 22079256]; quercetin [PMID 35688186]; temozolomide [PMID 31758290]; urethane [PMID 28818685]; valproic acid [PMID 17183730]; volatile organic compound [PMID 32699268].
NUMB is in a complex with G3BP1.